Hypoxanthine catabolic process (Mouse)
GO-CAM causal activity model. Organism: Mus musculus.
Gene products: Uox, Urad, Urah, Xdh

Activities:
1. hypoxanthine oxidase activity, enabled by Xdh [GO_REF:0000008, PMID 30936145]
   occurs in: cytosol [PMID 1619276, PMID 30936145]
   part of: hypoxanthine catabolic process (primary output allantoin) [PMID 30936145]
   provides input for step 3 (Xdh xanthine oxidase activity) [PMID 1590774, PMID 1619276, PMID 30936145]; step 2 (Xdh xanthine oxidase activity) [GO_REF:0000008, PMID 30936145, PMID 3443108]

2. xanthine oxidase activity, enabled by Xdh [PMID 3443108]
   occurs in: peroxisome [PMID 3443108]
   part of: hypoxanthine catabolic process (primary output allantoin) [PMID 3443108]
   provides input for step 6 (Uox urate oxidase activity) [PMID 16462750, PMID 3443108, PMID 4207016]

3. xanthine oxidase activity, enabled by Xdh [PMID 1590774]
   occurs in: cytosol [GO_REF:0000008, PMID 31659168]
   part of: hypoxanthine catabolic process (primary output allantoin) [PMID 1590774]
   provides input for step 6 (Uox urate oxidase activity) [PMID 1590774, PMID 16462750, PMID 4207016]

4. hypoxanthine dehydrogenase activity, enabled by Xdh [GO_REF:0000008, PMID 30936145]
   occurs in: cytosol [PMID 1590774]
   part of: hypoxanthine catabolic process (primary output allantoin) [PMID 30936145]
   provides input for step 5 (Xdh xanthine dehydrogenase activity) [PMID 1590774]

5. xanthine dehydrogenase activity, enabled by Xdh [PMID 1590774]
   occurs in: cytosol [PMID 1590774]
   part of: hypoxanthine catabolic process (primary output allantoin) [PMID 1590774]
   provides input for step 6 (Uox urate oxidase activity) [PMID 1590774, PMID 16462750, PMID 4207016]

6. urate oxidase activity, enabled by Uox [PMID 16462750, PMID 4207016]
   occurs in: peroxisome [PMID 16462750]
   part of: hypoxanthine catabolic process (primary output allantoin) [PMID 16462750]
   provides input for step 7 (Urah hydroxyisourate hydrolase activity) [PMID 16462750]

7. hydroxyisourate hydrolase activity, enabled by Urah [PMID 16462750]
   occurs in: peroxisome [PMID 16462750]
   part of: hypoxanthine catabolic process (primary output allantoin) [PMID 16462750]
   provides input for step 8 (Urad 2-oxo-4-hydroxy-4-carboxy-5-ureidoimidazoline decarboxylase activity) [PMID 16462750]

8. 2-oxo-4-hydroxy-4-carboxy-5-ureidoimidazoline decarboxylase activity, enabled by Urad [PMID 16462750]
   occurs in: peroxisome [PMID 16462750]
   output: allantoin [PMID 16462750]
   part of: hypoxanthine catabolic process (primary output allantoin) [PMID 16462750]